The Bacteriocin AS-48 Cyclic Polypeptide (Bacteriocin AS-48) Family (TC 1.C.28)
============================================================

Transporter Classification Database family. Class 1: Channels/Pores; subclass 1.C: Pore-Forming Toxins (Proteins and Peptides). Superfamily: AS-48 Circular Bacterial Bacteriocin (CBB) Superfamily. 9 transport systems.

1.C.28.1.1  Cyclic bacteriocin, enterocin AS-48, Group I (105 aas; 2 TMSs) (van Belkum et al., 2011) (x-ray structure known (1O82_A))
  Example: AS-48 of Enterococcus faecalis (Q47765) [Firmicutes]
  Substrates: water, molecule, polyelectrolyte macromolecule
  Protein: Q47765 - AS-48 - Enterococcus faecalis (Streptococcus faecalis) - 2 TMS - Secreted
  Structures: 1E68, 1O82, 1O83, 1O84, 4RGD
  PMIDs: 7929005, 7925951, 9484890
  Pfam: PF09221

1.C.28.2.1  Cyclic bacteriocin, Group I, Circularin A, CirA (72 aas; 2 TMSs) (van Belkum et al., 2011)
  Substrates: water, molecule, polyelectrolyte macromolecule
  PMIDs: 12620847, 14532033

1.C.28.3.1  Putative bacteriocin (69 aas; 1 TMS)
  Example: Putative bacteriocin of Bacillus cereus (B5V1D7) [Firmicutes]
  Substrates: water, molecule, polyelectrolyte macromolecule
  Protein: B5V1D7 - Putative uncharacterized protein - Bacillus cereus H3081.97 - 1 TMS

1.C.28.3.2  Uncharacterized bacteriocin
  Example: Bacteriocin of Bacillus sp. INLA3E [Fermicutes]
  Substrates: water, molecule, polyelectrolyte macromolecule
  Protein: H1HY79 - Putative uncharacterized protein - Bacillus sp. 1NLA3E - 1 TMS

1.C.28.4.1  Putative bacteriocin (82 aas; 2 TMSs)
  Example: Putative bacteriocin of Oenococcus oeni (D3L749) [Firmicutes]
  Substrates: water, molecule, polyelectrolyte macromolecule
  Protein: D3L749 - Putative uncharacterized protein - Oenococcus oeni AWRIB429 - 2 TMS
  PMIDs: 20111862

1.C.28.4.2  Putative bacteriocin of 75 aas and 2 TMSs.
  Example: Bacteriiocin of Clostridium psychrophilum
  Protein: WP_216290117.1 - hypothetical protein - Clostridium psychrophilum - 2 TMS

1.C.28.4.3  Putative bacteriocin of 79 aas and 2 TMSs.
  Example: Bacteriocin of Carnobacterium inhibens
  Protein: WP_350453203.1 - hypothetical protein - Carnobacterium inhibens - 2 TMS

1.C.28.5.1  Putative bacteriocin (73 aas, 1TMS)
  Example: Putative bacteriocin of Coprobacillus sp. 29_1 (E7G765) [Firmicutes]
  Substrates: water, molecule, polyelectrolyte macromolecule
  Protein: E7G765 - Putative uncharacterized protein - Coprobacillus sp. 29_1 - 1 TMS

1.C.28.5.2  Putative bacteriocin of 73 aas and 1 TMS.
  Example: Bacteriocin of the Bacillus cereus group
  Protein: WP_098912039.1 - MULTISPECIES: hypothetical protein - Bacillus cereus group - 1 TMS